Text mining of the figure suggests these Homo sapiens genes: CD36, APC, PC

Caption: Model of PfEMP1 head structure divergence. The PfEMP1 head structure has diverged into three major binding groups under selection for EPCR-binding, CD36-binding, or to form rosettes with uninfected erythrocytes. The proportion of different head structure types in the 3D7 reference genome isolate and their predicted binding properties is shown. Note there may be some binding exceptions (e.g. only a subset of CIDRα1 domains bind EPCR, see ). CD36 binding is the most common PfEMP1 adhesion trait and is associated with mild malaria. EPCR-binding and rosetting is linked to group A head structures. Group A PfEMP1 tend to be expressed in early childhood infections or malaria naïve, and are also associated with severe malaria. Under normal circumstances, protein C (PC) binds to EPCR and is activated by the thrombin (T)/thrombomodulin (TM) complex. Activated protein C (APC) that is released into the plasma has anti-coagulant activity and the APC/EPCR complex activates the protease activated receptor 1 (PAR1) to mediate intracellular signaling. The protein C-EPCR signalling pathway has anti-inflammatory, anti-thrombotic and endothelial cytoprotective activities that help maintain vascular integrity (). The loss of EPCR at sites of P. falciparum IE sequestration () and EPCR-binding parasites () may combine to interfere or subvert these pathways and contribute to disease pathogenesis.
Paper: Malaria’s Deadly Grip: Cytoadhesion of Plasmodium falciparum Infected Erythrocytes. Joseph D. Smith, et al. Cell Microbiol. ;15(12):10.1111/cmi.12183. PMC3836831, F2
Pathway figure: Model of PfEMP1 head structure divergence
